# pimelyl-[acyl-carrier protein] methyl ester esterase
EC 3.1.1.85
Class: Hydrolases > Acting on ester bonds > Carboxylic-ester hydrolases
Systematic name: pimeloyl-[acyl-carrier protein] methyl ester hydrolase
Also called: BioH

Reaction
* pimeloyl-[acyl-carrier protein] methyl ester + H2O = pimeloyl-[acyl-carrier protein] + methanol

Reactions in KEGG
* Pimeloyl-[acyl-carrier protein] methyl ester + H2O <=> Pimeloyl-[acyl-carrier protein] + Methanol (R09725)

Substrates
* pimeloyl-[acyl-carrier protein] methyl ester; H2O

Products
* pimeloyl-[acyl-carrier protein]; methanol

Pathways
* Biotin metabolism (map00780)
* Metabolic pathways (map01100)

Comment
* Involved in biotin biosynthesis in Gram-negative bacteria. The enzyme exhibits carboxylesterase activity, particularly toward substrates with short acyl chains [1,2]. Even though the enzyme can interact with coenzyme A thioesters [3], the in vivo role of the enzyme is to hydrolyse the methyl ester of pimeloyl-[acyl carrier protein], terminating the part of the biotin biosynthesis pathway that is catalysed by the fatty acid elongation enzymes [4].

Orthologs
* pimeloyl-[acyl-carrier protein] methyl ester esterase (bioK, K19560)
* pimeloyl-[acyl-carrier protein] methyl ester esterase (bioH, K02170): E. coli bioH
* pimeloyl-[acyl-carrier protein] methyl ester esterase (bioJ, K19561)
* pimeloyl-[acyl-carrier protein] methyl ester esterase (bioG, K09789)

History
* EC 3.1.1.85 created 2011

References
* Sanishvili R et al. Integrating structure, bioinformatics, and enzymology to discover function: BioH, a new carboxylesterase from Escherichia coli. J Biol Chem 278:26039-45 (2003) PMID:12732651
* Lemoine Y et al. To be free or not: the fate of pimelate in Bacillus sphaericus and in Escherichia coli. Mol Microbiol 19:645-7 (1996) PMID:8830257
* Tomczyk NH et al. Purification and characterisation of the BIOH protein from the biotin biosynthetic pathway. FEBS Lett 513:299-304 (2002) PMID:11904168
* Lin S et al. Biotin synthesis begins by hijacking the fatty acid synthetic pathway. Nat Chem Biol 6:682-8 (2010) PMID:20693992
